PGGT1B, protein geranylgeranyltransferase type I, beta subunit (Homo sapiens)

Lipid-related gene in the LIPID MAPS Proteome Database (LMP001600). Gene ID 5229. UniProt P53609.

Synonyms: BGGI; GGTI
Alternate names: geranylgeranyl transferase type-1 subunit beta; GGTase-I-beta; geranylgeranyltransferase type I beta subunit; geranylgeranyl transferase type I subunit beta; type I protein geranyl-geranyltransferase subunit beta
Map Location: 5q22.3
EC Number: 2.5.1.59
Summary: Protein geranylgeranyltransferase type I (GGTase-I) transfers a geranylgeranyl group to the cysteine residue of candidate proteins containing a C-terminal CAAX motif in which 'A' is an aliphatic amino acid and 'X' is leucine (summarized by Zhang et al., 1994 [PubMed 8106351]). The enzyme is composed of a 48-kD alpha subunit (FNTA; MIM 134635) and a 43-kD beta subunit, encoded by the PGGT1B gene. The FNTA gene encodes the alpha subunit for both GGTase-I and the related enzyme farnesyltransferase.[supplied by OMIM, Mar 2010]
Catalytic Activity: Geranylgeranyl diphosphate + protein-cysteine = S-geranylgeranyl-protein + diphosphate.
Cofactor: Name=Zn(2+); Xref=ChEBI
Function: Catalyzes the transfer of a geranyl-geranyl moiety from geranyl-geranyl pyrophosphate to a cysteine at the fourth position from the C-terminus of proteins having the C-terminal sequence Cys-aliphatic-aliphatic-X. Known substrates include RAC1, RAC2, RAP1A and RAP1B.
Similarity: Belongs to the protein prenyltransferase subunit beta family.
Similarity: Contains 4 PFTB repeats.
Subunit: Heterodimer of FNTA and PGGT1B. PGGT1B mediates interaction with substrate peptides.
GO function: CAAX-protein geranylgeranyltransferase activity (ISS); protein geranylgeranyltransferase activity (IDA); zinc ion binding (ISS)
GO process: negative regulation of nitric-oxide synthase biosynthetic process (IEA); positive regulation of cell cycle (IEA); positive regulation of cell proliferation (IEA); protein geranylgeranylation (IDA); response to cytokine (IEA)
GO component: CAAX-protein geranylgeranyltransferase complex (IDA)
Domains: Prenyltransferase/squalene oxidase; Terpenoid cyclases/protein prenyltransferase alpha-alpha toroid